variable penetrance phenotypes in embryonic lethal KO mice - PMID:27996060 - KRC
Organism: Mus musculus
Type: Gene Ontology causal activity model

Activities:
1. activity of 1700067K01Rik [PMID 27996060]
   is causally upstream of or within in utero embryonic development [PMID 27996060]

2. activity of mLTAP1 [PMID 27996060]
   is causally upstream of or within in utero embryonic development [PMID 27996060]

3. activity of Adamts3 [PMID 27996060]
   is causally upstream of or within in utero embryonic development [PMID 27996060]

4. activity of Adcy9 [PMID 27996060]
   is causally upstream of or within in utero embryonic development [PMID 27996060]

5. activity of Anks6 [PMID 27996060]
   is causally upstream of or within in utero embryonic development [PMID 27996060]

6. activity of Atp11a [PMID 27996060]
   is causally upstream of or within in utero embryonic development [PMID 27996060]

7. activity of Camsap3 [PMID 27996060]
   is causally upstream of or within in utero embryonic development [PMID 27996060]

8. activity of Celf4 [PMID 27996060]
   is causally upstream of or within in utero embryonic development [PMID 27996060]

9. activity of Chst11 [PMID 27996060]
   is causally upstream of or within in utero embryonic development [PMID 27996060]

10. activity of Chtop [PMID 27996060]
   is causally upstream of or within in utero embryonic development [PMID 27996060]

11. activity of Cirsr [PMID 27996060]
   is causally upstream of or within in utero embryonic development [PMID 27996060]

12. activity of Cmip [PMID 27996060]
   is causally upstream of or within in utero embryonic development [PMID 27996060]

13. activity of Cert1 [PMID 27996060]
   is causally upstream of or within in utero embryonic development [PMID 27996060]

14. activity of Cpt2 [PMID 27996060]
   is causally upstream of or within in utero embryonic development [PMID 27996060]

15. activity of D930028M14Rik [PMID 27996060]
   is causally upstream of or within in utero embryonic development [PMID 27996060]

16. activity of Dbn1 [PMID 27996060]
   is causally upstream of or within in utero embryonic development [PMID 27996060]

17. activity of Dhx35 [PMID 27996060]
   is causally upstream of or within in utero embryonic development [PMID 27996060]

18. activity of Exoc3l2 [PMID 27996060]
   is causally upstream of or within in utero embryonic development [PMID 27996060]

19. activity of H13 [PMID 27996060]
   is causally upstream of or within in utero embryonic development [PMID 27996060]

20. activity of Kifbp [PMID 27996060]
   is causally upstream of or within in utero embryonic development [PMID 27996060]

21. activity of Mybphl [PMID 27996060]
   is causally upstream of or within in utero embryonic development [PMID 27996060]

22. activity of Npat [PMID 27996060]
   is causally upstream of or within in utero embryonic development [PMID 27996060]

23. activity of Nsun2 [PMID 27996060]
   is causally upstream of or within in utero embryonic development [PMID 27996060]

24. activity of Nxn [PMID 27996060]
   is causally upstream of or within in utero embryonic development [PMID 27996060]

25. activity of Otud7b [PMID 27996060]
   is causally upstream of or within in utero embryonic development [PMID 27996060]

26. activity of Pdzk1 [PMID 27996060]
   is causally upstream of or within in utero embryonic development [PMID 27996060]

27. activity of Polb [PMID 27996060]
   is causally upstream of or within in utero embryonic development [PMID 27996060]

28. activity of Prrc2b [PMID 27996060]
   is causally upstream of or within in utero embryonic development [PMID 27996060]

29. activity of Psph [PMID 27996060]
   is causally upstream of or within in utero embryonic development [PMID 27996060]

30. activity of Pth1r [PMID 27996060]
   is causally upstream of or within in utero embryonic development [PMID 27996060]

31. activity of Rundc1 [PMID 27996060]
   is causally upstream of or within in utero embryonic development [PMID 27996060]

32. activity of Sh3pxd2a [PMID 27996060]
   is causally upstream of or within in utero embryonic development [PMID 27996060]

33. activity of Slc5a7 [PMID 27996060]
   is causally upstream of or within in utero embryonic development [PMID 27996060]

34. activity of Slc25a20 [PMID 27996060]
   is causally upstream of or within in utero embryonic development [PMID 27996060]

35. activity of Smg9 [PMID 27996060]
   is causally upstream of or within in utero embryonic development [PMID 27996060]

36. activity of Smpd4 [PMID 27996060]
   is causally upstream of or within in utero embryonic development [PMID 27996060]

37. activity of Ssr2 [PMID 27996060]
   is causally upstream of or within in utero embryonic development [PMID 27996060]

38. activity of Tcf7l2 [PMID 27996060]
   is causally upstream of or within in utero embryonic development [PMID 27996060]

39. activity of Tent5c [PMID 27996060]
   is causally upstream of or within in utero embryonic development [PMID 27996060]

40. activity of Traf6 [PMID 27996060]
   is causally upstream of or within in utero embryonic development [PMID 27996060]

41. activity of Unk [PMID 27996060]
   is causally upstream of or within in utero embryonic development [PMID 27996060]

Gene products: 1700067K01Rik, Adamts3, Adcy9, Anks6, Atp11a, Camsap3, Celf4, Cert1, Chst11, Chtop, Cirsr, Cmip, Cpt2, D930028M14Rik, Dbn1, Dhx35, Exoc3l2, H13, Kifbp, Mybphl, Npat, Nsun2, Nxn, Otud7b, Pdzk1, Polb, Prrc2b, Psph, Pth1r, Rundc1, Sh3pxd2a, Slc25a20, Slc5a7, Smg9, Smpd4, Ssr2, Tcf7l2, Tent5c, Traf6, Unk, mLTAP1